BOLA1 (Homo sapiens): relations recorded in Comparative Toxicogenomics Database
Gene-to-gene relations here were derived automatically, often by joining two papers through a shared chemical. They need not mean that one gene acts on the other.

BOLA1 has its state changed by OGA.
BOLA1 is affected by (-)-epigallocatechin 3-gallate [PMID 22079256]; 17beta-estradiol [PMID 23019147]; 2,2',5,5'-tetrachlorobiphenyl [PMID 36804509]; Aflatoxin B2 alpha [PMID 30157460]; CGP 52608 [PMID 28238834]; FR900359 [PMID 37730182]; Lactic Acid [PMID 30851411]; acrylamide [PMID 32763439]; atrazine [PMID 22378314]; benzo[a]pyrene [PMID 20106945]; caffeine [PMID 35688186]; copper(II) sulfate [PMID 19549813]; enzyme inhibitor [PMID 23301498]; hydralazine [PMID 17183730]; ozone [PMID 35430440]; phenobarbital [PMID 19159669]; potassium chromate [PMID 22079256]; sunitinib [PMID 31533062]; urethane [PMID 28818685]; valproic acid [PMID 17183730].
BOLA1 is in a complex with RORA.